Pathway figure: KDM5A function and its expression control in proliferating NPC and differentiating astrocyte
Paper: The histone demethylase KDM5A is required for the repression of astrocytogenesis and regulated by the translational machinery in neural progenitor cells. Sun-Young Kong, et al. FASEB J. 2018 Feb;32(2):1108-1119. PMC6266631, F6
Text mining of the figure suggests these Homo sapiens genes: FGF2, EGF, CNTF, KDM5A, STAT3, GFAP

Caption: KDM5A function and its expression control in proliferating NPC and differentiating astrocyte. A) NPCs proliferate in the presence of EGF and FGF2. The growth factors activate MEK/ERK/MNK signaling pathway that facilitates the phosphorylation of eIF4E, resulting in translation of KDM5A in NPCs. High levels of KDM5A demethylate H3K4 at transcription start site of Gfap promoter and repress astrocytogenesis and maintain cells as NPCs. B) CNTF induces astrocyte differentiation via JAK/STAT3 signaling in NPCs and inhibition of eIF4E mediated translation. During CNTF-induced astrocytogenesis, although Kdm5a transcription is up-regulated, its translation is reduced. In the absence of EGF and FGF2, ERK and MNK are no longer activated and subsequently eIF4E phosphorylation is reduced. The KDM5A translation is reduced and consequently, H3K4 methylation retained on Gfap promoter promotes transcription of Gfap and results in astrocytogenesis from NPCs.
